Reaction: 3-Dimethylallyl-4-hydroxybenzaldehyde (MNXM5517) = 3-dimethylallyl-4-hydroxyphenylpyruvate (MNXM5518)
Not balanced or not checked.

The same reaction in each source database:
- KEGG: 3-Dimethylallyl-4-hydroxyphenylpyruvate <=> 3-Dimethylallyl-4-hydroxybenzaldehyde
- ModelSEED: 3-Dimethylallyl-4-hydroxyphenylpyruvate = 3-Dimethylallyl-4-hydroxybenzaldehyde

Names: R06762

Source identifiers: KEGG R06762, ModelSEED rxn04581
MetaNetX MNXR110514
